MNXR197305: R04306

Reaction: (Z)-(4-hydroxyphenyl)acetaldehyde oxime (MNXM1370908) + H(+) (MNXM1) + O2 (MNXM735438) + NADPH (MNXM738702) = NADP(+) (MNXM5) + 4-hydroxymandelonitrile (MNXM97038) + 2 H2O (WATER)
Mass and charge balanced.

The same reaction in each source database:
- ModelSEED rxn02998 (R04306): NADPH + O2 + H+ + (Z)-4-Hydroxyphenylacetaldehyde-oxime = 2 H2O + NADP + 4-Hydroxymandelonitrile
